Organism: Homo sapiens

Ligands in cell-cell communication lists:
1. RELN (Reelin): listed by Baccin 2019 (via LIANA), CellChatDB v2, CellPhoneDB v5, CellTalkDB, Cellinker (via LIANA), ConnectomeDB2025, EMBRACE (via LIANA), HPMR (via LIANA), ICELLNET v2, LIANA consensus, LRdb, NicheNet v1, NicheNet v2, OmniPath ligrecextra, Ramilowski 2015, connectomeDB2020, iTALK; RELN signalling; ecm-receptor; Signaling by Reelin; ligand-receptor; secreted ligand; literature supported; stimulation; PMID 14578885, 10571241, 10571240, 12899622, 21844191, 11278667, 16504486, 28123028, 14724251
2. APOE (Apolipoprotein E): listed by Baccin 2019 (via LIANA), CellTalkDB, Cellinker (via LIANA), ConnectomeDB2025, EMBRACE (via LIANA), LIANA consensus, LRdb, NicheNet v1, NicheNet v2, OmniPath ligrecextra, Ramilowski 2015, Raredon 2019, connectomeDB2020, iTALK; secreted ligand; inferred from the human pair; literature supported; stimulation; APOE; PMID 12870663, 12167620, 11278667, 16504486, 19116273
3. TFPI (Tissue factor pathway inhibitor): listed by Baccin 2019 (via LIANA), CellTalkDB, Cellinker (via LIANA), ConnectomeDB2025, EMBRACE (via LIANA), LIANA consensus, LRdb, NicheNet v1, NicheNet v2, OmniPath ligrecextra, Ramilowski 2015, Raredon 2019, connectomeDB2020, iTALK; secreted ligand; literature supported; stimulation; Vasoactive; PMID 11278667
4. LPL (Lipoprotein lipase): listed by Baccin 2019 (via LIANA), CellTalkDB, Cellinker (via LIANA), ConnectomeDB2025, EMBRACE (via LIANA), LIANA consensus, LRdb, NicheNet v2, OmniPath ligrecextra, Ramilowski 2015, connectomeDB2020, iTALK; secreted ligand; literature supported; PMID 7592875
5. LRPAP1 (Alpha-2-macroglobulin receptor-associated protein): listed by CellTalkDB, Cellinker (via LIANA), EMBRACE (via LIANA), ICELLNET v2, LIANA consensus, LRdb, NicheNet v1, OmniPath ligrecextra, Ramilowski 2015, connectomeDB2020, iTALK; plasma membrane ligand; literature supported; predicted; inhibition; PMID 8083232, 7592875, 10571241, 20223215, 33961781, 12899622
6. PCSK9 (Proprotein convertase subtilisin/kexin type 9): listed by Baccin 2019 (via LIANA), CellTalkDB, Cellinker (via LIANA), EMBRACE (via LIANA), LIANA consensus, LRdb, NicheNet v2, OmniPath ligrecextra, Ramilowski 2015, connectomeDB2020, iTALK; secreted ligand; literature supported; PMID 17452316, 29209441
7. PLAU (Urokinase-type plasminogen activator): listed by CellTalkDB, ConnectomeDB2025, EMBRACE (via LIANA), LIANA consensus, LRdb, OmniPath ligrecextra, Ramilowski 2015, iTALK; putative; PMID 9405275, 7592875
8. APOB (Apolipoprotein B-100): listed by CellTalkDB, LIANA consensus, LRdb, NicheNet v1, NicheNet v2, OmniPath ligrecextra; predicted; PMID 32196115
9. APOC1 (Apolipoprotein C-I): listed by CellTalkDB, ConnectomeDB2025, LIANA consensus, LRdb, NicheNet v2, OmniPath ligrecextra; PMID 11353333, 10024503
10. APOC4 (Apolipoprotein C-IV): listed by CellTalkDB, LIANA consensus, LRdb, NicheNet v2, OmniPath ligrecextra; PMID 10996355
11. APP (Amyloid-beta precursor protein): listed by CellTalkDB; PMID 22429478
12. CLU (Clusterin): listed by ConnectomeDB2025; inferred from the human pair; PMID 24381170
13. EFNB3 (Ephrin-B3): listed by NicheNet v1; predicted
14. SERPINE1 (Plasminogen activator inhibitor 1): listed by ConnectomeDB2025; PMID 7592875
15. THBS1 (Thrombospondin-1): listed by ConnectomeDB2025; inferred from the human pair; PMID 18946489

Receptor: VLDLR
Protein name: Very low-density lipoprotein receptor